transmembrane protein 138
KEGG ortholog K22867
Symbol: TMEM138

[Diseases]
* Joubert syndrome and related disorders (H00530)

[Functional classification]
* KEGG Orthology (KO) > Brite Hierarchies > Protein families: signaling and cellular processes > Cilium and associated proteins
* Cilium and associated proteins > Primary cilia and associated proteins > Other primary cilia associated proteins

[Genes in model organisms]
* Homo sapiens (human): TMEM138
* Mus musculus (house mouse): Tmem138
* Drosophila melanogaster (fruit fly): CG13999
* Caenorhabditis elegans (nematode): tmem-138
* Rattus norvegicus (rat): Tmem138
* Danio rerio (zebrafish): tmem138

[References]
* Lee JH et al. Evolutionarily assembled cis-regulatory module at a human ciliopathy locus. Science 335:966-9 (2012) doi:10.1126/science.1213506
